MNXR170949: flavanone 2-hydroxylase

Reaction: reduced [NADPH--hemoprotein reductase] + a flavanone + O2 = oxidized [NADPH--hemoprotein reductase] + a 2-hydroxyflavanone + H2O
Not balanced or not checked.
EC numbers: 1.14.14.162 (flavanone 2-hydroxylase)

The same reaction in each source database:
- Rhea 57584: a flavanone + reduced [NADPH--hemoprotein reductase] + O2 = a 2-hydroxyflavanone + oxidized [NADPH--hemoprotein reductase] + H2O + H(+)
